GADD45A: pathway-derived functional interactions
Reactome functional interaction network. Organism: Homo sapiens.

- GADD45A acts on [activation, same complex, shared input] PCNA.
- GADD45A acts on [activation] CDK4, MAP2K6.
- GADD45A inhibits (-) [inhibition] CDC25C.
- GADD45A is acted on by [activation, expression control] BRCA1.
- GADD45A is acted on by [catalysis, expression control] TP53.
- GADD45A is acted on by [catalysis] TP63, TP73.
- GADD45A is acted on by [expression control] CEBPA, ESR1, GATA2, NFKB1, POU2F1, POU5F1, PPARA, PPARD, PPARG, RARA, TAF1.
- GADD45A is functionally linked, without direction, to [same complex, shared input] AURKA, GTSE1, MAP3K4.